Ripasudil (USAN/INN)
KEGG drug D13014

Properties:
* Formula: C15H18FN3O2S
* Exact mass: 323.1104
* Mol weight: 323.39

Efficacy:
* Antiglaucoma, Rho-associated kinase inhibitor

Targets:
* ROCK

Pathways of the targets:
* Vascular smooth muscle contraction (hsa04270)
* Leukocyte transendothelial migration (hsa04670)
* Regulation of actin cytoskeleton (hsa04810)

Classification:
* Anatomical Therapeutic Chemical (ATC) classification > S SENSORY ORGANS > S01 OPHTHALMOLOGICALS > S01E ANTIGLAUCOMA PREPARATIONS AND MIOTICS > S01EX Other antiglaucoma preparations > S01EX07 Ripasudil
* Target-based classification of drugs > Protein kinases > Serine/threonine kinases > AGC group > ROCK

Comment:
* Treatment of Fuchs endothelial corneal dystrophy
* ATC code: S01EX07
* Chemical structure group: DG03329
* Product (DG03329): D10463<JP>

Cross-references:
* CAS: 223645-67-8
* PubChem: 505028111
